Kinetic measurements of one enzymatic reaction
Botryococcus braunii: botryococcene C-methyltransferase (EC 2.1.1.263), TMT-3 (H2E7T7). Source: Functional identification of triterpene methyltransferases from Botryococcus braunii race B (PMID 22241476).
  - forward direction; rate law Michaelis-Menten; recombinant; pH 7.5, 37 °C; Km(C30 Botryococcene) 6.89e-05 M, concentration(unknown compound) 0.02 mg/ml, concentration(C30 Botryococcene) 0 to 0.0005 M, Vmax 1.111e-07 mol s^-1 g^-1

Reaction: S-Adenosyl-L-methionine + C30 Botryococcene <-> S-Adenosyl-L-homocysteine + 3,20-Dimethyl-1,2,21,22-tetradehydro-2,3,20,21-tetrahydrobotryococcene (SABIO-RK)